microRNA: hsa-miR-6809-3p
Species: Mus musculus
Database: miRTarBase
Content: experimentally tested microRNA to target interactions; genes are those of the organism named

Weak evidence from HITS-CLIP聽, PMID 24038734 (1):
Thbs1
